CMPK1: innate immunity interactions
Curated in InnateDB. Organism: Homo sapiens.

CMPK1 interacts with ELAVL1 (physical association; CMPK1 rna). anti bait coimmunoprecipitation, epithelial cell, cervical cancer cell line, PMID 19322201